Diagram of the mechanisms by which tricin fighting against KRAS-mutant NSCLC
Tricin selectively combats KRAS-mutant non-small cell lung cancer by inhibiting the PDGF-BB-induced SRC/MAPK/AP-1/PD-L1 signaling pathway and potentiating the antitumor effect of an anti-PD-1 antibody. Jia-Xin Li, et al. Front Pharmacol. 2025;16(NA). PMC12209307, F9

A diagram of the mechanisms by which tricin fighting against KRAS-mutant NSCLC. Tricin inhibited the growth of KRASG12C-mutant NSCLC primarily by suppressing PDGF-BB-induced SRC/MAPK/AP-1/PD-L1 signaling pathway. On the other hand, tricin facilitated the increased number of CD8+ T lymphocytes along with functional cytokines TNFα, IFNγ, and Granzyme B. Tricin also increased the number of B lymphocytes as well as broke the PD-1/PD-L1 pathway

Automatic matches of the figure's words to Homo sapiens gene names (unchecked): SRC, JUNB, FOSB, IFNG
